RHEA:65880: 1-hydroxy-5alpha-androstan-3,17-dione + A = 5alpha-androstan-1,3,17-trione + AH2

Left side:
- 1-hydroxy-5alpha-androstan-3,17-dione [1-hydroxy-5α-androstan-3,17-dione]: CHEBI:157754; formula C19H28O3, charge 0; SMILES C[C@]12C(O)CC(=O)C[C@@H]1CC[C@@H]1[C@@H]2CC[C@]2(C)C(=O)CC[C@@H]12
- A [hydrogen acceptor]: CHEBI:13193; formula R, charge 0; SMILES *
Right side:
- 5alpha-androstan-1,3,17-trione [5α-androstan-1,3,17-trione]: CHEBI:157755; formula C19H26O3, charge 0; SMILES C[C@]12C(=O)CC(=O)C[C@@H]1CC[C@@H]1[C@@H]2CC[C@]2(C)C(=O)CC[C@@H]12
- AH2 [hydrogen donor]: CHEBI:17499; formula H2R, charge 0; SMILES [H]*[H]
Reaction SMILES (left to right): [H][C@@]12CC[C@]3([H])[C@]([H])(CC[C@]4(C)C(=O)CC[C@@]34[H])[C@@]1(C)C(O)CC(=O)C2.*>>[H][C@@]12CC[C@]3([H])[C@]([H])(CC[C@]4(C)C(=O)CC[C@@]34[H])[C@@]1(C)C(=O)CC(=O)C2.[H]*[H]
Status: approved, chemically balanced.
Cross-references: MetaCyc RXN-21465
Comment: RHEA:65880 part of RHEA:65864
Specific form of: a 1-hydroxy-3-oxo steroid + A = a steroid 1,3-dione + AH2 (RHEA:65856)

Literature: PMID:26872041
